Phosphocreatine
Homo sapiens, Comparative Toxicogenomics Database, MeSH D010725

Interactions in context:
- 2-(4-morpholinyl)-8-phenyl-4H-1-benzopyran-4-one inhibits the reaction [Phosphocreatine inhibits the reaction [Hydrogen Peroxide results in decreased phosphorylation of AKT1 protein]] (PMID 37648050)
- Phosphocreatine inhibits the reaction [Hydrogen Peroxide results in decreased phosphorylation of AKT1 protein] (PMID 37648050)
- Phosphocreatine inhibits the reaction [Hydrogen Peroxide results in increased expression of BAX protein] (PMID 37648050)
- Phosphocreatine inhibits the reaction [Hydrogen Peroxide results in decreased expression of BCL2 protein] (PMID 37648050)
- Phosphocreatine inhibits the reaction [Hydrogen Peroxide results in increased expression of CASP3 protein] (PMID 37648050)
- Phosphocreatine inhibits the reaction [Hydrogen Peroxide results in increased expression of CASP9 protein] (PMID 37648050)
- MAPT protein mutant form results in decreased abundance of Phosphocreatine (PMID 39172838)
- PF-06840003 inhibits the reaction [MAPT protein mutant form results in decreased abundance of Phosphocreatine] (PMID 39172838)

Effects on cell and tissue processes:
- Phosphocreatine inhibits the reaction [Hydrogen Peroxide results in increased apoptotic process], in Human Umbilical Vein Endothelial Cells (PMID 37648050)
- Phosphocreatine inhibits the reaction [Hydrogen Peroxide results in decreased cellular metabolic process], in Human Umbilical Vein Endothelial Cells (PMID 37648050)
- [[Plasticizers co-treated with Cosmetics co-treated with Flame Retardants co-treated with perfluorooctanoic acid co-treated with Phytoestrogens] affects creatine metabolic process] which affects the abundance of Phosphocreatine, in MCF-7 Cells (PMID 33325755)
- Phosphocreatine inhibits the reaction [Hydrogen Peroxide results in increased heterotypic cell-cell adhesion], in Human Umbilical Vein Endothelial Cells (PMID 37648050)
- Phosphocreatine inhibits the reaction [Hydrogen Peroxide results in increased lactate dehydrogenase activity], in Human Umbilical Vein Endothelial Cells, Extracellular Fluid (PMID 37648050)
- Phosphocreatine inhibits the reaction [[Hydrogen Peroxide results in increased lipid oxidation] which results in increased abundance of Malondialdehyde], in Human Umbilical Vein Endothelial Cells (PMID 37648050)
- Phosphocreatine inhibits the reaction [[Hydrogen Peroxide affects nitric oxide metabolic process] which results in decreased abundance of Nitric Oxide], in Human Umbilical Vein Endothelial Cells (PMID 37648050)
- Phosphocreatine inhibits the reaction [[Hydrogen Peroxide affects reactive oxygen species metabolic process] which results in increased abundance of Reactive Oxygen Species], in Human Umbilical Vein Endothelial Cells, Intracellular Space (PMID 37648050)
- [epigallocatechin gallate affects regulation of cellular metabolic process] which results in decreased abundance of Phosphocreatine, in HT29 Cells (PMID 32512070)
- Phosphocreatine inhibits the reaction [Hydrogen Peroxide results in decreased superoxide dismutase activity], in Human Umbilical Vein Endothelial Cells (PMID 37648050)
